MGLL, monoglyceride lipase (Homo sapiens)
=========================================

Lipid-related gene in the LIPID MAPS Proteome Database (LMP002645). Gene ID 11343. UniProt Q99685.

Synonyms: HU-K5; HUK5; MAGL; MGL
Map Location: 3q21.3
EC Number: 3.1.1.23
Summary: This gene encodes a serine hydrolase of the AB hydrolase superfamily that catalyzes the conversion of monoacylglycerides to free fatty acids and glycerol. The encoded protein plays a critical role in several physiological processes including pain and nociperception through hydrolysis of the endocannabinoid 2-arachidonoylglycerol. Expression of this gene may play a role in cancer tumorigenesis and metastasis. Alternatively spliced transcript variants encoding multiple isoforms have been observed for this gene. [provided by RefSeq, Feb 2012]
Catalytic Activity: Hydrolyzes glycerol monoesters of long-chain fatty acids.
Function: Converts monoacylglycerides to free fatty acids and glycerol. Hydrolyzes the endocannabinoid 2-arachidonoylglycerol, and thereby contributes to the regulation of endocannabinoid signaling, nociperception and perception of pain (By similarity). Regulates the levels of fatty acids that serve as signaling molecules and promote cancer cell migration, invasion and tumor growth.
Pathway: Glycerolipid metabolism; triacylglycerol degradation.
Similarity: Belongs to the AB hydrolase superfamily. Monoacylglycerol lipase family.
Subunit: Homodimer. {ECO
Tissue Specificity: Detected in adipose tissue, lung, liver, kidney, brain and heart.
KEGG pathways: Retrograde endocannabinoid signaling
Reactome pathways: Acyl chain remodeling of DAG and TAG; Arachidonate production from DAG
GO function: acylglycerol lipase activity (ISS); lipid binding (IEA); lysophospholipase activity (TAS); protein homodimerization activity (IPI)
GO process: acylglycerol acyl-chain remodeling (TAS); acylglycerol catabolic process (ISS); arachidonic acid metabolic process (ISS); blood coagulation (TAS); fatty acid biosynthetic process (IEA); glycerophospholipid biosynthetic process (TAS); inflammatory response (TAS); lipid metabolic process (TAS); long term synaptic depression (IEA); phospholipid metabolic process (TAS); platelet activation (TAS); regulation of endocannabinoid signaling pathway (ISS); regulation of inflammatory response (ISS); regulation of sensory perception of pain (ISS); regulation of signal transduction (ISS); small molecule metabolic process (TAS); triglyceride catabolic process (TAS)
GO component: endoplasmic reticulum membrane (TAS); plasma membrane (TAS); synapse (IEA)
Domains: Alpha/Beta hydrolase fold; Alpha/beta hydrolase fold-1